Curated chemical-gene interactions, Comparative Toxicogenomics Database
Organism: Mus musculus

The compound results in increased expression of protein modified form:
- Cdc25c, Cdk1, Chek1, H2ax (PMID 25633853)

The compound results in increased phosphorylation of protein:
- Atm, Cdc25c, Chek1 (PMID 25633853)

The compound results in increased expression of protein:
- Ccnb1, Cdk1 (PMID 25633853)

Interactions in context:
- Acetylcysteine inhibits the reaction [the compound results in increased expression of CCNB1 protein] (PMID 25633853)
- 7-hydroxystaurosporine inhibits the reaction [the compound results in increased expression of CDC25C protein modified form] (PMID 25633853)
- Acetylcysteine inhibits the reaction [the compound results in increased expression of CDC25C protein modified form] (PMID 25633853)
- CHEK1 protein promotes the reaction [the compound results in increased expression of CDC25C protein modified form] (PMID 25633853)
- 7-hydroxystaurosporine inhibits the reaction [the compound results in increased expression of CDK1 protein modified form] (PMID 25633853)
- Acetylcysteine inhibits the reaction [the compound results in increased expression of CDK1 protein] (PMID 25633853)
- CHEK1 protein promotes the reaction [the compound results in increased expression of CDK1 protein modified form] (PMID 25633853)
- 7-hydroxystaurosporine inhibits the reaction [the compound results in increased expression of CHEK1 protein modified form] (PMID 25633853)
- Acetylcysteine inhibits the reaction [the compound results in increased expression of CHEK1 protein modified form] (PMID 25633853)
- EPHX1 gene mutant form results in increased susceptibility to the compound (PMID 12929123)
- Acetylcysteine inhibits the reaction [the compound results in increased expression of H2AX protein modified form] (PMID 25633853)

Effects on cell and tissue processes:
- 7-hydroxystaurosporine inhibits the reaction [the compound results in increased mitotic G2 DNA damage checkpoint signaling], in Spermatocytes, Cell Line (PMID 25633853)
- Acetylcysteine inhibits the reaction [the compound results in increased mitotic G2 DNA damage checkpoint signaling], in Spermatocytes, Cell Line (PMID 25633853)
- the compound results in increased mitotic G2 DNA damage checkpoint signaling, in Spermatocytes, Cell Line (PMID 25633853)
- the compound results in increased mitotic G2 DNA damage checkpoint signaling, in Testis (PMID 25633853)
- the compound results in decreased positive regulation of cell population proliferation, in Spermatocytes, Cell Line (PMID 25633853)
- Acetylcysteine inhibits the reaction [the compound results in increased positive regulation of reactive oxygen species biosynthetic process], in Spermatocytes, Cell Line (PMID 25633853)
- the compound results in increased positive regulation of reactive oxygen species biosynthetic process, in Spermatocytes, Cell Line (PMID 25633853)

Compound: diepoxybutane (MeSH C007366)
